MNXR186519: reaction in the MetaNetX namespace

Reaction: H(+) + dehydroalanine residue + pyridinium-3,5-bisthiocarboxylate mononucleotide = S-[1-(5-O-phospho-beta-D-ribofuranosyl)-5-(sulfanylcarbonyl)pyridinium-3-carbonyl]-L-cysteine residue
Mass and charge balanced.
Compounds:
- H(+) (MNXM1; mnx:PROTON), H, charge 1, SMILES [H+]
- dehydroalanine residue (MNXM727952; chebi:90873), C3H3NO*2, charge 0, SMILES [*]NC(=C)C([*])=O
- pyridinium-3,5-bisthiocarboxylate mononucleotide (MNXM745232; chebi:137372), C12H11NO9PS2, charge -3, SMILES O=C([S-])C1=CC(C(=O)[S-])=C[N+]([C@@H]2O[C@H](COP(=O)([O-])[O-])[C@@H](O)[C@H]2O)=C1
- S-[1-(5-O-phospho-beta-D-ribofuranosyl)-5-(sulfanylcarbonyl)pyridinium-3-carbonyl]-L-cysteine residue (MNXM742097; chebi:137357), C15H15N2O10PS2*2, charge -2, SMILES [*]N[C@@H](CSC(=O)C1=CC(C(=O)[S-])=C[N+]([C@@H]2O[C@H](COP(=O)([O-])[O-])[C@@H](O)[C@H]2O)=C1)C([*])=O

The same reaction in each source database:
- MetaCyc RXN-19049: a [LarE]-S-[1-(5-O-phosphono-beta-D-ribofuranosyl)-5-(sulfanylcarbonyl)pyridin-1-ium-3-carbonyl]-L-cysteine => a [LarE]-dehydroalanine + pyridin-1-ium-3,5-bisthiocarboxylate mononucleotide
- ModelSEED rxn45816: CPD-20517 = 2 H+ + Thyroglobulin-aminoacrylates + P2TMN
